Compound: Xylobiose
KEGG compound C01630

Properties
* Formula: C10H18O9
* Exact mass: 282.0951
* Mol weight: 282.24

Pathways
* ABC transporters (map02010)

Classification
* Compounds with biological roles > Carbohydrates > Oligosaccharides > Disaccharides

Cross-references
* CAS: 6860-47-5
* PubChem: 4780
* PDB-CCD: BXP[PDBj] XYB[PDBj]
* NIKKAJI: J15.577B
